ZNF449 (Homo sapiens): relations recorded in Comparative Toxicogenomics Database

ZNF449 is affected by Lactic Acid [PMID 30851411]; N-methyl-4-phenylpyridinium [PMID 24810058]; acrylamide [PMID 32763439]; aflatoxin M1 [PMID 30928695]; aristolochic acid A [PMID 33212167]; benzo[a]pyrene [PMID 27901495]; butanal [PMID 26079696]; caffeine [PMID 35688186]; clorgyline [PMID 19691856]; copper(II) sulfate [PMID 19549813]; cyclosporin A [PMID 20106945, 27989131]; doxorubicin [PMID 29803840]; gemcitabine [PMID 17039268]; iron dichloride [PMID 35984750]; methyl methanesulfonate [PMID 23649840]; methylparaben [PMID 31745603]; paracetamol [PMID 29067470]; perfluorooctane-1-sulfonic acid [PMID 27153767]; sodium arsenite [PMID 34032870]; urethane [PMID 28818685]; valproic acid [PMID 23179753, 28001369, 29154799].